# Irinotecan Drug Metabolism Action Pathway (SMP0143205, PW144873)

Organism: Homo sapiens
Category: Drug Action

## Compounds and other labels in the diagram
Irinotecan